THNSL1 (Homo sapiens): relations recorded in Comparative Toxicogenomics Database
This database curates links between chemicals and genes. Its gene-to-gene pairs are inferred by rule, often only because both genes are linked to the same chemical, so the cited papers may not show a direct effect.

THNSL1 has its expression controlled by NOG [PMID 27188386]; PPARA [PMID 19710929].
THNSL1 has its state changed by AQP7 [PMID 11972053, 32406909]; AQP9 [PMID 11972053, 19341753, 32406909]; AS3MT [PMID 28537708, 32406909]; CTSL [PMID 23968587, 32406909]; GSTO1 [PMID 16930657, 32406909]; PNP [PMID 12928150, 19248796, 32406909]; SLCO1B1 [PMID 16479312, 32406909].
THNSL1 is affected by CGP 52608 [PMID 28238834]; N(alpha)-methyl-L-tryptophan [PMID 31054353]; all-trans-retinoic acid [PMID 21934132]; arsenite(3-) [PMID 23974009, 32406909]; bisphenol A [PMID 29275510]; cyclosporin A [PMID 20106945, 25562108]; dorsomorphin [PMID 27188386]; ethyl methanesulfonate [PMID 23649840]; formaldehyde [PMID 27664576]; hydroquinone [PMID 31256213]; irinotecan [PMID 18927307]; iron dichloride [PMID 35984750]; leflunomide [PMID 28988120]; methotrexate [PMID 17400583]; methyl methanesulfonate [PMID 23649840]; methylmercury chloride [PMID 28001369]; nickel sulfate [PMID 22714537]; paracetamol [PMID 21420995]; perfluorohexanesulfonic acid [PMID 25812627]; perfluorooctane-1-sulfonic acid [PMID 25812627]; perfluorooctanoic acid [PMID 25812627]; phenylmercury acetate [PMID 26272509, 27188386]; pirinixic acid [PMID 19710929]; quercetin [PMID 21632981]; sodium dodecyl sulfate [PMID 31734321].
THNSL1 is affected by sunitinib [PMID 31533062]; testosterone enanthate [PMID 17440010]; trichostatin A [PMID 24935251, 26272509, 27188386]; urethane [PMID 28818685]; valproic acid [PMID 23179753, 24383497, 24935251, 26272509, 27188386].
THNSL1 is in a complex with G3BP1; RORA.